Equation: 3-O-(beta-D-glucosyl)-L-seryl-[EGF-like domain protein] + UDP-alpha-D-xylose = 3-O-[alpha-D-xylosyl-(1->3)-beta-D-glucosyl]-L-seryl-[EGF-like domain protein] + UDP + H(+)
Left side:
- 3-O-(beta-D-glucosyl)-L-seryl-[EGF-like domain protein]: GENERIC:14610; reactive part 3-O-(beta-D-glucosyl)-L-seryl residue (CHEBI:140576)
- UDP-alpha-D-xylose [UDP-α-D-xylose(2−)]: CHEBI:57632; formula C14H20N2O16P2, charge -2; SMILES O=c1ccn([C@@H]2O[C@H](COP(=O)([O-])OP(=O)([O-])O[C@H]3OC[C@@H](O)[C@H](O)[C@H]3O)[C@@H](O)[C@H]2O)c(=O)[nH]1
Right side:
- 3-O-[alpha-D-xylosyl-(1->3)-beta-D-glucosyl]-L-seryl-[EGF-like domain protein]: GENERIC:14611; reactive part 3-O-[alpha-D-xylosyl-(1->3)-beta-D-glucosyl]-L-seryl residue (CHEBI:140575)
- UDP [UDP(3−)]: CHEBI:58223; formula C9H11N2O12P2, charge -3; SMILES O=c1ccn([C@@H]2O[C@H](COP(=O)([O-])OP(=O)([O-])[O-])[C@@H](O)[C@H]2O)c(=O)[nH]1
- H(+) [hydron]: CHEBI:15378; formula H, charge 1; SMILES [H+]
Reaction SMILES (left to right): *N[C@@H](CO[C@@H]1O[C@H](CO)[C@@H](O)[C@@H](O)[C@H]1O)C(*)=O.O=C1C=CN([C@@H]2O[C@H](COP(=O)([O-])OP(=O)([O-])O[C@H]3OC[C@@H](O)[C@H](O)[C@H]3O)[C@@H](O)[C@H]2O)C(=O)N1>>*N[C@@H](CO[C@@H]1O[C@H](CO)[C@@H](O)[C@@H](O[C@H]2OC[C@@H](O)[C@H](O)[C@H]2O)[C@H]1O)C(*)=O.O=C1C=CN([C@@H]2O[C@H](COP(=O)([O-])OP(=O)([O-])[O-])[C@@H](O)[C@H]2O)C(=O)N1.[H+]
Status: approved, chemically balanced.

Enzymes curated in Swiss-Prot (8 proteins, 6 organisms):
- Homo sapiens (Human): GXYLT2 (A0PJZ3; by similarity); GXYLT1 (Q4G148; experimental; PMID:19940119)
- Danio rerio (Zebrafish) (Brachydanio rerio): gxylt1 (Q5SP46; by similarity)
- Gallus gallus (Chicken): GXYLT1 (Q5ZKI6; by similarity)
- Mus musculus (Mouse): Gxylt1 (Q3UHH8; by similarity); Gxylt2 (Q810K9; by similarity)
- Rattus norvegicus (Rat): Gxylt1 (Q6GX83; by similarity)
- Xenopus laevis (African clawed frog): gxylt2 (Q6DE37; by similarity)

Literature: PMID:9128735, PMID:17317689, PMID:19940119

Enzyme classification: EC 2.4.2.42, UDP-D-xylose:beta-D-glucoside alpha-1,3-D-xylosyltransferase
Gene Ontology function: GO:0140563 UDP-D-xylose:beta-D-glucoside alpha-1,3-D-xylosyltransferase activity
Cross-references: MetaCyc RXN-11242; KEGG R05986
Rhea entry RHEA:56064.
